Organism: Homo sapiens

Receptors in cell-cell communication lists:
- LAG3 (Lymphocyte activation gene 3 protein): listed by ICELLNET v2; Checkpoint: Lag3; PMID 26927206, 22437870

Ligand: HLA-DRB2